MNXR120468: reaction in the MetaNetX namespace

Reaction: 9 malonyl-CoA + 9 H(+) + a soluble [acyl-carrier protein] = 9 CO2 + a nonadecane-2,4,6,8,10,12,14,16,18-nononyl-[acp] + 9 CoA
Mass and charge balanced.
Compounds:
- malonyl-CoA (MNXM1106093; chebi:57384), C24H33N7O19P3S, charge -5, SMILES CC(C)(COP(=O)([O-])OP(=O)([O-])OC[C@H]1O[C@@H](N2C=NC3=C2N=CN=C3N)[C@H](O)[C@@H]1OP(=O)([O-])[O-])[C@@H](O)C(=O)NCCC(=O)NCCSC(=O)CC(=O)[O-]
- H(+) (MNXM1; mnx:PROTON), H, charge 1, SMILES [H+]
- a soluble [acyl-carrier protein] (MNXM740695; metacycM:ACP), C14H25N3O8PS*2, charge -1, SMILES [*]N[C@@H](COP(=O)([O-])OCC(C)(C)[C@@H](O)C(=O)NCCC(=O)NCCS)C([*])=O
- CO2 (MNXM13; chebi:16526), CO2, charge 0, SMILES O=C=O
- a nonadecane-2,4,6,8,10,12,14,16,18-nononyl-[acp] (MNXM163870; metacycM:CPD-18209), C32H43N3O17PS*2, charge -1, SMILES [*]N[C@@H](COP(=O)([O-])OCC(C)(C)[C@@H](O)C(=O)NCCC(=O)NCCSC(=O)CC(=O)CC(=O)CC(=O)CC(=O)CC(=O)CC(=O)CC(=O)CC(C)=O)C([*])=O
- CoA (MNXM727276; chebi:57287), C21H32N7O16P3S, charge -4, SMILES CC(C)(COP(=O)([O-])OP(=O)([O-])OC[C@H]1O[C@@H](N2C=NC3=C2N=CN=C3N)[C@H](O)[C@@H]1OP(=O)([O-])[O-])[C@@H](O)C(=O)NCCC(=O)NCCS
EC numbers: 2.3.1

The same reaction in each source database:
- MetaCyc RXN-16882: 9 malonyl-CoA + a soluble [acyl-carrier protein] + 9 H+ => a nonadecane-2,4,6,8,10,12,14,16,18-nononyl-[acp] + 9 coenzyme A + 9 CO2
